BLM complex II

Organism: Homo sapiens

Subunits:
Bloom syndrome protein (BLM, UniProt P54132), EC 3.6.4.12. Participates in DNA replication and repair. Exhibits a magnesium-dependent ATP-dependent DNA-helicase activity that unwinds single- and double-stranded DNA in a 3'-5' direction. Involved in 5'-end resection of DNA during double-strand break (DSB) repair: unwinds DNA and recruits DNA2 which mediates the cleavage of 5'-ssDNA.
RecQ-mediated genome instability protein 1 (RMI1, UniProt Q9H9A7). Essential component of the RMI complex, a complex that plays an important role in the processing of homologous recombination intermediates to limit DNA crossover formation in cells. Promotes TOP3A binding to double Holliday junctions (DHJ) and hence stimulates TOP3A-mediated dissolution. Required for BLM phosphorylation during mitosis. Within the BLM complex, required for BLM and TOP3A stability.
Replication protein A 70 kDa DNA-binding subunit (RPA1, UniProt P27694). As part of the heterotrimeric replication protein A complex (RPA/RP-A), binds and stabilizes single-stranded DNA intermediates, that form during DNA replication or upon DNA stress. It prevents their reannealing and in parallel, recruits and activates different proteins and complexes involved in DNA metabolism. Thereby, it plays an essential role both in DNA replication and the cellular response to DNA damage (PubMed:9430682). In the cellular response to DNA damage, the RPA complex controls DNA repair and DNA damage checkpoint activation. Through recruitment of ATRIP activates the ATR kinase a master regulator of the DNA damage response (PubMed:24332808). It is required for the recruitment of the DNA double-strand break repair factors RAD51 and RAD52 to chromatin in response to DNA damage (PubMed:17765923). Also recruits to sites of DNA damage proteins like XPA and XPG that are involved in nucleotide excision repair and is required for this mechanism of DNA repair (PubMed:7697716). Plays also a role in base excision repair (BER) probably through interaction with UNG (PubMed:9765279). Through RFWD3 may activate CHEK1 and play a role in replication checkpoint control. Also recruits SMARCAL1/HARP, which is involved in replication fork restart, to sites of DNA damage. May also play a role in telomere maintenance (PubMed:17959650). As part of the alternative replication protein A complex, aRPA, binds single-stranded DNA and probably plays a role in DNA repair. Compared to the RPA2-containing, canonical RPA complex, may not support chromosomal DNA replication and cell cycle progression through S-phase. The aRPA may not promote efficient priming by DNA polymerase alpha but could support DNA synthesis by polymerase delta in presence of PCNA and replication factor C (RFC), the dual incision/excision reaction of nucleotide excision repair and RAD51-dependent strand exchange (PubMed:19996105).
Replication protein A 32 kDa subunit (RPA2, UniProt P15927). As part of the heterotrimeric replication protein A complex (RPA/RP-A), binds and stabilizes single-stranded DNA intermediates, that form during DNA replication or upon DNA stress. It prevents their reannealing and in parallel, recruits and activates different proteins and complexes involved in DNA metabolism. Thereby, it plays an essential role both in DNA replication and the cellular response to DNA damage. In the cellular response to DNA damage, the RPA complex controls DNA repair and DNA damage checkpoint activation. Through recruitment of ATRIP activates the ATR kinase a master regulator of the DNA damage response. It is required for the recruitment of the DNA double-strand break repair factors RAD51 and RAD52 to chromatin in response to DNA damage. Also recruits to sites of DNA damage proteins like XPA and XPG that are involved in nucleotide excision repair and is required for this mechanism of DNA repair. Plays also a role in base excision repair (BER) probably through interaction with UNG. Through RFWD3 may activate CHEK1 and play a role in replication checkpoint control. Also recruits SMARCAL1/HARP, which is involved in replication fork restart, to sites of DNA damage. May also play a role in telomere maintenance.
Replication protein A 14 kDa subunit (RPA3, UniProt P35244). As part of the heterotrimeric replication protein A complex (RPA/RP-A), binds and stabilizes single-stranded DNA intermediates that form during DNA replication or upon DNA stress. It prevents their reannealing and in parallel, recruits and activates different proteins and complexes involved in DNA metabolism. Thereby, it plays an essential role both in DNA replication and the cellular response to DNA damage (PubMed:9430682). In the cellular response to DNA damage, the RPA complex controls DNA repair and DNA damage checkpoint activation. Through recruitment of ATRIP activates the ATR kinase a master regulator of the DNA damage response (PubMed:24332808). It is required for the recruitment of the DNA double-strand break repair factors RAD51 and RAD52 to chromatin, in response to DNA damage. Also recruits to sites of DNA damage proteins like XPA and XPG that are involved in nucleotide excision repair and is required for this mechanism of DNA repair (PubMed:7697716). Plays also a role in base excision repair (BER), probably through interaction with UNG (PubMed:9765279). Through RFWD3 may activate CHEK1 and play a role in replication checkpoint control. Also recruits SMARCAL1/HARP, which is involved in replication fork restart, to sites of DNA damage. May also play a role in telomere maintenance. RPA3 has its own single-stranded DNA-binding activity and may be responsible for polarity of the binding of the complex to DNA (PubMed:19010961). As part of the alternative replication protein A complex, aRPA, binds single-stranded DNA and probably plays a role in DNA repair. Compared to the RPA2-containing, canonical RPA complex, may not support chromosomal DNA replication and cell cycle progression through S-phase. The aRPA may not promote efficient priming by DNA polymerase alpha but could support DNA synthesis by polymerase delta in presence of PCNA and replication factor C (RFC), the dual incision/excision reaction of nucleotide excision repair and RAD51-dependent strand exchange (PubMed:19996105).
DNA topoisomerase 3-alpha (TOP3A, UniProt Q13472), EC 5.99.1.2. Releases the supercoiling and torsional tension of DNA introduced during the DNA replication and transcription by transiently cleaving and rejoining one strand of the DNA duplex. Introduces a single-strand break via transesterification at a target site in duplex DNA. The scissile phosphodiester is attacked by the catalytic tyrosine of the enzyme, resulting in the formation of a DNA-(5'-phosphotyrosyl)-enzyme intermediate and the expulsion of a 3'-OH DNA strand. The free DNA strand then undergoes passage around the unbroken strand thus removing DNA supercoils. Finally, in the religation step, the DNA 3'-OH attacks the covalent intermediate to expel the active-site tyrosine and restore the DNA phosphodiester backbone. Essential component of the RMI complex, a complex that plays an important role in the processing of homologous recombination intermediates to limit DNA crossover formation in cells. Has DNA decatenation activity.